Regulon: NrtR regulon
Species: Cyanothece sp. PCC 8801
Database: RegPrecise 3
Biological process: NAD biosynthesis
Effector: Adenosine diphosphate ribose
Regulator family: NrtR
Regulator locus tag: PCC8801_0269
Regulog: NrtR - Cyanobacteria
Regulator type: Transcription factor
Regulation mode: repressor
Size: 5 genes in 2 operons
Method: comparative genomics reconstruction; positions are relative to the first gene's start codon

Regulated operons:
- nadA. Site: TTATGGTAAAAACAACTATAA at -44 (score 6.1). Genes: nadA (PCC8801_0787): Quinolinate synthetase (EC 4.1.99.-).
- pncB-nadD-nrtR-nadE. Site: TTTTGGTAAAAACTACTATAA at -74 (score 6). Genes: pncB (PCC8801_0271): Nicotinate phosphoribosyltransferase (EC 2.4.2.11); nadD (PCC8801_0270): Nicotinate-nucleotide adenylyltransferase (EC 2.7.7.18); nrtR (PCC8801_0269): Nudix-related transcriptional regulator NrtR; nadE (PCC8801_0268): NAD synthetase (EC 6.3.1.5).
